One subsystem of OptFlux repository model iIN800, a genome-scale metabolic model of Saccharomyces cerevisiae S288C: 14 reactions and 12 genes.

- chorismate_C10H10O6 => 4-hydroxybenzoate_C7H6O3 + pyruvate_C3H4O3 in the cytosol. Anthranilate synthase component 1 (EC 4.1.3.27), encoded by TRP2 [YER090W].
- 4-hydroxybenzoate_C7H6O3 + all-trans-nonaprenyl diphosphate_C45H76O7P2 => 3-nonaprenyl-4-hydroxybenzoate_C52H78O3 + diphosphate_H4O7P2 in the cytosol. Protoheme IX farnesyltransferase, mitochondrial (EC 2.5.1.-), encoded by COX10 [YPL172C].
- 3-nonaprenyl-4-hydroxybenzoate_C52H78O3 => 2-nonaprenylphenol + CO2_CO2 in the cytosol. Phenylacrylic acid decarboxylase (EC 4.1.1.-), encoded by PAD1 [YDR538W].
- 2-nonaprenylphenol + oxygen => 2-nonaprenyl-6-hydroxyphenol in the cytosol. 2-octaprenylphenol hydroxylase (EC 1.13.14.-), no gene assigned.
- 4-hydroxybenzoate_C7H6O3 + all-trans-nonaprenyl diphosphate_C45H76O7P2 => 3-nonaprenyl-4-hydroxybenzoate_C52H78O3 + diphosphate_H4O7P2 in the cytosol. Cis-prenyltransferase (EC 2.5.1.-), encoded by SRT1 [YMR101C].
- 4-hydroxybenzoate_C7H6O3 + all-trans-nonaprenyl diphosphate_C45H76O7P2 => 3-nonaprenyl-4-hydroxybenzoate_C52H78O3 + diphosphate_H4O7P2 in the cytosol. Protein farnesyltransferase subunit beta (EC 2.5.1.58), encoded by RAM1 [YDL090C].
- 4-hydroxybenzoate_C7H6O3 + all-trans-nonaprenyl diphosphate_C45H76O7P2 => 3-nonaprenyl-4-hydroxybenzoate_C52H78O3 + diphosphate_H4O7P2 in the cytosol. Dehydrodolichyl diphosphate synthetase (EC 2.5.1.-), encoded by RER2 [YBR002C].
- 4-hydroxybenzoate_C7H6O3 + all-trans-nonaprenyl diphosphate_C45H76O7P2 => 3-nonaprenyl-4-hydroxybenzoate_C52H78O3 + diphosphate_H4O7P2 in the cytosol. Geranylgeranyl transferase type-2 subunit beta (EC 2.5.1.60), encoded by BET2 [YPR176C].
- 4-hydroxybenzoate_C7H6O3 + all-trans-nonaprenyl diphosphate_C45H76O7P2 => 3-nonaprenyl-4-hydroxybenzoate_C52H78O3 + diphosphate_H4O7P2 in the cytosol. Hexaprenyl pyrophosphate synthetase, mitochondrial (EC 2.5.1.-), encoded by COQ1 [YBR003W].
- 4-hydroxybenzoate_C7H6O3 + all-trans-nonaprenyl diphosphate_C45H76O7P2 => 3-nonaprenyl-4-hydroxybenzoate_C52H78O3 + diphosphate_H4O7P2 in the cytosol. Para-hydroxybenzoate--polyprenyltransferase, mitochondrial (EC 2.5.1.-), encoded by COQ2 [YNR041C].
- oxygen + 2-nonaprenyl-6-methoxyphenol_C52H80O2 => 2-nonaprenyl-6-methoxy-1,4-benzoquinone in the mitochondria. 2-octaprenyl-6-methoxyphenol hydroxylase (EC 1.14.13.-), no gene assigned.
- 2-nonaprenyl-6-methoxy-1,4-benzoquinone + S-adenosyl-L-methionine_C15H22N6O5S => S-adenosyl-L-homocysteine_C14H20N6O5S + 2-nonaprenyl-3-methyl-6-methoxy-1,4-benzoquinone in the mitochondria. Ubiquinone biosynthesis methyltransferase COQ5, mitochondrial (EC 2.1.1.-), encoded by COQ5 [YML110C].
- oxygen + 2-nonaprenyl-3-methyl-6-methoxy-1,4-benzoquinone => 3-demethylubiquinone-9_C53H80O4 in the mitochondria. Ubiquinone biosynthesis monooxygenase COQ6 (EC 1.14.13.-), encoded by COQ6 [YGR255C].
- S-adenosyl-L-methionine_C15H22N6O5S + 3-demethylubiquinone-9_C53H80O4 => S-adenosyl-L-homocysteine_C14H20N6O5S + ubiquinol in the mitochondria. Hexaprenyldihydroxybenzoate methyltransferase, mitochondrial (EC 2.1.1.114), encoded by COQ3 [YOL096C].

Genes: COX10, SRT1, PAD1, TRP2, RAM1, RER2, BET2, COQ1, COQ3, COQ2, COQ5, COQ6

Subsystem: Quinone biosynthesis